Glial–neuronal metabolic cooperation in modulating progression of multiple sclerosis and neuropathic pain
The role of glial–neuronal metabolic cooperation in modulating progression of multiple sclerosis and neuropathic pain. Rachel R Robinson, et al. Immunotherapy. 2019 Feb;11(2):129-147. PMC6354220, F1

Microglia and astrocytes secrete reactive oxygen species and reactive nitrogen species that damage components of the electron transport chain leading to decreased ATP production in neurons. Decreased lactate transporters on neurons lead to decreased lactate delivery, which results in less ATP production and redox capacity via decrease in glucose utilized in the pentose phosphate pathway and NADPH production. This leads to decreased glutathione recycling, and less neutralization of reactive oxygen species. Decreased glutamate uptake leads to calcium influx and mitochondrial damage. Decreased availability of ATP to power sodium/potassium pumps results in increased intracellular sodium leading to reverse functioning of sodium/calcium exchangers and increased intracellular calcium leading to further damage to mitochondria.Reproduced with graphics purchased from Modfolio (2018).
